Reaction: AH2 (MNXM1105763) + cyclohex-2-enone (MNXM4541) = A (MNXM35) + cyclohexanone (MNXM835)
Not balanced or not checked.
Compounds:
- AH2 (MNXM1105763; chebi:17499), H4*, charge 0, SMILES [H][*]([H])([H])[H]
- cyclohex-2-enone (MNXM4541; chebi:15977), C6H8O, charge 0, SMILES O=C1C=CCCC1
- A (MNXM35; chebi:13193), H4*, charge 0, SMILES [H][*]([H])([H])[H]
- cyclohexanone (MNXM835; chebi:17854), C6H10O, charge 0, SMILES O=C1CCCCC1

The same reaction in each source database:
- Rhea: cyclohexanone + A = cyclohex-2-enone + AH2

Names: cyclohexanone dehydrogenase
EC numbers: 1.3.99.14 (cyclohexanone dehydrogenase)
Source identifiers: Rhea 21780
MetaNetX MNXR189444
